Beta-alanine biosynthesis II

Organism: Oryza sativa
Source: Plant Reactome R-OSA-1119445; GO: obsolete beta-alanine biosynthetic process via 3-hydroxypropionate (GO:0033395)

Data source: RiceCyc

Part of: Amino acid biosynthesis

Steps in order:

Step 1: Propionate--CoA ligase
Equation: CoA-SH + propionate + ATP → PROP-CoA + PPi + AMP
Location: mitochondrial matrix
Where:
  CoA-SH = coenzyme A(4-)
  PROP-CoA = propionyl-CoA(4-)
Followed by: step 2

Step 2: FAD+propionyl-CoA->FADH2+Aacrylyl-CoA
Equation: FAD + PROP-CoA → FADH2 + acryloyl-CoA
Location: mitochondrial matrix
Enzyme or catalyst: acyl-CoA dehydrogenase, oxidoreductase activity, acting on the CH-CH group of donors (EC 1.3)
Where:
  acyl-CoA dehydrogenase = any of acyl-coenzyme A oxidase (LOC_OS11G39220.1) (Os11g0605500), acyl-coenzyme A oxidase (LOC_OS06G24704.1) (OsJ_21282), glutaryl-CoA dehydrogenase (LOC_OS01G06600.1) (Os01g0159400)

Step 3: acrylyl-CoA+H2O->3-hydroxypropionyl-CoA
Equation: acryloyl-CoA + H2O → 3-hydroxypropionyl-CoA
Location: mitochondrial matrix
Enzyme or catalyst: enoyl-CoA hydratase (LOC_Os02g17390) (MFP), enoyl-CoA hydratase activity (EC 4.2.1.17)
Where:
  3-hydroxypropionyl-CoA = 3-hydroxypropanoyl-CoA
Followed by: step 4

Step 4: 3-hydroxypropionyl-CoA+H2O->3-hydroxy-propionate+coenzyme A
Equation: 3-hydroxypropionyl-CoA + H2O → 3-Hydroxypropionate + CoA-SH
Location: mitochondrial matrix
Enzyme or catalyst: 3-hydroxyisobutyryl-coenzyme A hydrolase, 3-hydroxyisobutyryl-CoA hydrolase activity (EC 3.1.2.4)
Where:
  3-Hydroxypropionate = 3-hydroxypropionic acid
  3-hydroxyisobutyryl-coenzyme A hydrolase = any of LOC_Os01g54860 (Os01g0752200), LOC_Os12g16350
Followed by: step 5

Step 5: 3-hydroxypropionate dehydrogenase
Equation: NAD+ + 3-Hydroxypropionate → NADH + OPROP
Location: mitochondrial matrix
Where:
  OPROP = 3-oxopropanoate
Followed by: step 6

Step 6: beta-alanine--pyruvate aminotransferase
Equation: OPROP + L-Ala → b-Ala + PYR
Location: mitochondrial matrix
Where:
  L-Ala = L-alanine zwitterion
  b-Ala = beta-alanine zwitterion
  PYR = pyruvate
Leads on, in another pathway, to: Beta-alanine betaine biosynthesis

Genes (6): LOC_Os12g16350, MFP, Os01g0159400, Os01g0752200, Os11g0605500, OsJ_21282